Reaction: 2,3-dihydroxy-3-methylbutanoate:NADP+ oxidoreductase (isomerizing)
KEGG reaction R03051

Equation:
2-Acetolactate + NADPH + H+ <=> 2,3-Dihydroxy-3-methylbutanoate + NADP+

Compounds:
NADPH (C00005, C21H30N7O17P3)
NADP+ (C00006, C21H29N7O17P3)
H+ (C00080, H)
2-Acetolactate (C00900, C5H8O4)
2,3-Dihydroxy-3-methylbutanoate (C04039, C5H10O4)

Substrate-product pairs:
NADPH / NADP+ (RC00001)
2-Acetolactate / 2,3-Dihydroxy-3-methylbutanoate (RC00836)

Enzymes:
ketol-acid reductoisomerase (NADP+) (EC 1.1.1.86)

Orthologs:
ketol-acid reductoisomerase (ilvC, K00053): budding yeast ILV5; Arabidopsis AT3G58610; E. coli ilvC
